RPRD1A (regulation of nuclear pre-mRNA domain containing 1A)
Signalling relations curated in SPIKE. Organism: Homo sapiens.

Upstream: MYC activates (+) RPRD1A by transcription regulation. MYC putative target genes [Zeller 2006, PMID 17093053]
Interacts with: GSTK1 (IP) [PMID 17353931]